Alkaloid biosynthesis in Camellia ptilophylla (Cocoa tea)

Class: Alkaloid biosynthesis

Member: 7-methylxanthine methyltransferase PCS1, gene PCS1, UniProt Q2HXI6, EC 2.1.1.159
  1,7-dimethylxanthine + S-adenosyl-L-methionine => caffeine + S-adenosyl-L-homocysteine + H(+) [RHEA:10280] PMID:16333668
  7-methylxanthine + S-adenosyl-L-methionine => theobromine + S-adenosyl-L-homocysteine + H(+) [RHEA:24604] PMID:16333668, PMID:30303011
  Cofactors: Mg(2+)
  Evidence for the pathway: experimental (PMID:16333668)
